Styrene cis-glycol (cpd04359) in ModelSEED biochemistry

formula C8H10O2, charge 0, mass 138.0; SMILES C=CC1=CC=CC(O)C1O; InChIKey VQKKVCTZENPFCZ-UHFFFAOYSA-N

Synonyms: Styrene-cis-2,3-dihydrodiol; cis-3-Ethenylcyclohexa-3,5-diene-1,2-diol

KEGG C07084

Formed in:
- NADH + O2 + H+ + Styrene => NAD + Styrene cis-glycol (rxn03717, EC 1.14.12.-)
Consumed in:
- NAD + Styrene cis-glycol => NADH + H+ + 3-Vinylcatechol (rxn03655, EC 1.3.1.19)